Automatic matches of the figure's words to Homo sapiens gene names (unchecked): LTA, CD14, TLR5, TLR4, TLR2, TLR6, TLR1, IRF3, TLR9, TLR3, IRF7

Caption: Toll-like receptors (TLR)-mediated signaling pathway in keratinocytes. TLR1, 2, 4, 5, and 6 are present on the cell membrane, while TLR3 and 9 reside in keratinocytes’ intracellular compartments. TLR2 recognizes a broad range of pathogen-associated molecular patterns, including triacyl lipopeptide (in combination with TLR1), diacyl lipopeptide (in combination with TLR6), peptidoglycan (PGN), lipoteichoic acid (LTA), and Zymosan. TLR5 recognizes flagellin, while TLR4 recognizes lipopolysaccharides (LPS), which is aided by two accessory proteins cluster of differentiation (CD14) and myeloid differentiation factor 2 (MD2). TLR3 and TLR9 reside on the endosomal membrane and recognize double-stranded RNA (dsRNA) and unmethylated CpG DNA, respectively. Upon stimulation, these TLRs activate the nuclear factor kappa-light-chain-enhancer of activated B cells (NF-kB) signaling pathway to induce the expression of inflammatory cytokines. TLR3 and TLR4 can also activate interferon regulatory factor 3 (IRF3), while TLR9 activates interferon regulatory factor 7 (IRF7) to induce the expression of type 1 interferons (IFNs).
Paper: The Immune Functions of Keratinocytes in Skin Wound Healing. Minna Piipponen, et al. Int J Mol Sci. 2020 Nov;21(22):8790. PMC7699912, Figure 1
Pathway figure: Toll-like receptors (TLR)-mediated signaling pathway in keratinocytes
